EC 4.3.3.7: 4-hydroxy-tetrahydrodipicolinate synthase (BRENDA) (part 3 of 6)
Reaction: pyruvate + L-aspartate-4-semialdehyde = (2S,4S)-4-hydroxy-2,3,4,5-tetrahydrodipicolinate + H2O

Atkinson, S.C.; Dobson, R.C.; Newman, J.M.; Gorman, M.A.; Dogovski, C.; Parker, M.W.; Perugini, M.A. Crystallization and preliminary X-ray analysis of dihydrodipicolinate synthase from Clostridium botulinum in the presence of its substrate pyruvate (2009), Acta Crystallogr. Sect. F, 65, 253-255.
Organisms: Clostridium botulinum
Substrates and products: L-aspartate 4-semialdehyde + pyruvate -> dihydrodipicolinate + 2 H2O
Subunits: tetramer (crystallography)
Molecular weight: 31530 Da (purified enzyme, mass spectrometry); 31650 Da (mass spectrometry)
Storage: -20°C, 20 mM Tris-HCl buffer, pH 8.0
Crystal structure: in the presence of its substrate pyruvate, by the sitting-drop vapour diffusion method, to 1.2 A resolution. Belongs to space group C2, in contrast to the unbound form, which has trigonal symmetry. Unit-cell parameters are a = 143.4, b = 54.8, c = 94.3 A , beta = 126.3. The crystal volume per protein weight is 2.3 A3 Da-1 (based on the presence of two monomers in the asymmetric unit), with an estimated solvent content of 46%
Cloning: inserted into the vector pET11a and transformed into Escherichia coli strain CodonPlus BL21 (DE3)
Purification: by anion-exchange chromatography, hydrophobic interaction and gel filtration
Names used: DapA; DHDPS; dihydrodipicolinate synthase

Sibarani, N.E.; Gorman, M.A.; Dogovski, C.; Parker, M.W.; Perugini, M.A. Crystallization of dihydrodipicolinate synthase from a clinical isolate of Streptococcus pneumoniae (2010), Acta Crystallogr. Sect. F, 66, 32-36.
Organisms: Streptococcus pneumoniae, Streptococcus pneumoniae OXC141
Specific activity: 0.81 µmol/min/mg (crude extract) [Streptococcus pneumoniae]; 1.61 µmol/min/mg (2fold purified enzyme) [Streptococcus pneumoniae]
Molecular weight: 33780 Da (mass spectrometry) [Streptococcus pneumoniae]
Crystal structure: by the hanging-drop vapour-diffusion method, to 2.1 A resolution. The crystal belongs to space group P42212, with unit-cell parameters a = b = 105.5, c = 62.4 A, but the R factors remain high following initial processing of the data. The data set is twinned and it is thus reprocessed in space group P2, resulting in a significant reduction in the R factors [Streptococcus pneumoniae]
Cloning: amplified product cloned into a pCR-Blunt IITOP vector, producing the construct pNS01. DHDPS gene then subcloned into the Escherichia coli expression vector Champion pET101/D-TOPO to produce pNS02. Native recombinant protein overexpressed in Escherichia coli BL21 (DE3) [Streptococcus pneumoniae]
Purification: by centrifugation, anion-exchange liquid chromatography and gel filtration, 2fold, more than 95% pure [Streptococcus pneumoniae]
Names used: DHDPS [Streptococcus pneumoniae]; dihydrodipicolinate synthase [Streptococcus pneumoniae]

Griffin, M.D.; Dobson, R.C.; Gerrard, J.A.; Perugini, M.A. Exploring the dihydrodipicolinate synthase tetramer: how resilient is the dimer-dimer interface? (2010), Arch. Biochem. Biophys., 494, 58-63.
Organisms: Escherichia coli
Protein: dapA (P0A6L2)
Substrates and products: L-aspartate 4-semialdehyde + pyruvate -> dihydrodipicolinate + 2 H2O
Inhibitors (-): L-lysine
Ki: 0.18 mM for L-lysine (mutant D193A, with respect to (S)-aspartate 4-semialdehyde); 0.19 mM for L-lysine (mutant Q196D, with respect to (S)-aspartate 4-semialdehyde); 0.4 mM for L-lysine (wild-type, with respect to (S)-aspartate 4-semialdehyde); 2.2 mM for L-lysine (mutant D193A, with respect to pyruvate); 3.6 mM for L-lysine (wild-type, with respect to pyruvate); 4.1 mM for L-lysine (mutant Q196D, with respect to pyruvate)
KM: 0.13 mM for L-aspartate 4-semialdehyde (wild-type, at 30°C); 0.15 mM for L-aspartate 4-semialdehyde (mutants Q196D, D193A and D193Y, at 30°C); 0.16 mM for pyruvate (wild-type, at 30°C); 0.17 mM for L-aspartate 4-semialdehyde (mutant D193A, at 30°C); 0.32 mM for pyruvate (mutant Q196D, at 30°C); 0.44 mM for pyruvate (mutant D193A, at 30°C); 0.46 mM for pyruvate (mutant Q234D, at 30°C); 0.57 mM for pyruvate (mutant D193Y, at 30°C)
kcat: 6.5 s-1 for L-aspartate 4-semialdehyde (mutant D193Y, at 30°C); 7.2 s-1 for pyruvate (mutant D193Y, at 30°C); 9.15 s-1 for pyruvate (mutant D193A, at 30°C); 11.8 s-1 for pyruvate (mutant Q234D, at 30°C); 12.4 s-1 for L-aspartate 4-semialdehyde (mutant D193A, at 30°C); 13.28 s-1 for pyruvate (mutant Q196D, at 30°C); 78 s-1 for pyruvate (wild-type, at 30°C)
kcat/KM: 12.6 mM-1 s-1 for pyruvate (mutant D193Y, at 30°C); 21 mM-1 s-1 for pyruvate (mutant D193A, at 30°C); 25.6 mM-1 s-1 for pyruvate (mutant Q234D, at 30°C); 42 mM-1 s-1 for pyruvate (mutant Q196D, at 30°C); 43 mM-1 s-1 for L-aspartate 4-semialdehyde (mutant D193Y, at 30°C); 53 mM-1 s-1 for L-aspartate 4-semialdehyde (mutant D193A, at 30°C); 83 mM-1 s-1 for L-aspartate 4-semialdehyde (mutant D193A, at 30°C); 88 mM-1 s-1 for L-aspartate 4-semialdehyde (mutant Q196D, at 30°C); 488 mM-1 s-1 for pyruvate (wild-type, at 30°C); 600 mM-1 s-1 for L-aspartate 4-semialdehyde (wild-type, at 30°C)
Variants: D193A (removal of water mediated hydrogen-bond network); D193Y (removal of water mediated hydrogen-bond network and introduction of steric bulk to alter surface topology); Q196D (removal of hydrogen bonds and charge-charge repulsion, shortened side chain places charged carboxyl groups proximal at interface); Q234D (removal of hydrogen bond and charge-charge repulsion with negatively charged E175. Quaternary structure appears closest to that of the wild-type enzyme)
Subunits: tetramer (the dimer-dimer interface is small, accounts only 4.3% of the subunit surface area)
Storage: -20°C, 20 mM Tris-HCl buffer, pH 8.0
Cloning: DHDPS mutants expressed in Escherichia coli strain AT997r-
Purification: wild-type DHDPS, and the coupling enzyme, DHDPR, by ammonium sulphate fractionation
Names used: DapA; DHDPS; dihydrodipicolinate synthase

Guo, B.B.; Devenish, S.R.; Dobson, R.C.; Muscroft-Taylor, A.C.; Gerrard, J.A. The C-terminal domain of Escherichia coli dihydrodipicolinate synthase (DHDPS) is essential for maintenance of quaternary structure and efficient catalysis (2009), Biochem. Biophys. Res. Commun., 380, 802-806.
Organisms: Escherichia coli
Protein: dapA (P0A6L2)
Substrates and products: L-aspartate 4-semialdehyde + pyruvate -> dihydrodipicolinate + 2 H2O
Inhibitors (-): L-lysine
IC50: 0.21 mM for L-lysine (wild-type DHDPS); 0.22 mM for L-lysine (C-terminal truncated DHDPS (H225*))
KM: 0.23 mM for L-aspartate 4-semialdehyde (C-terminal truncated DHDPS (H225*), at 30°C, in 150 mM HEPES, pH 8.0, 0.16 mM NADPH, 50 microg/ml DHDPR); 0.29 mM for L-aspartate 4-semialdehyde (polyhistidine-tagged wild-type DHDPSR); 0.36 mM for pyruvate (polyhistidine-tagged wild-type DHDPS); 0.37 mM for pyruvate (C-terminal truncated DHDPS (H225*), at 30°C, in 150 mM HEPES, pH 8.0, 0.16 mM NADPH, 50 microg/ml DHDPR)
kcat: 1.2 s-1 for pyruvate (C-terminal truncated DHDPS (H225*), at 30°C, in 150 mM HEPES, pH 8.0, 0.16 mM NADPH, 50 microg/ml DHDPR); 75 s-1 for pyruvate (polyhistidine-tagged wild-type DHDPS)
Function: physiological function (complementation of the auxotrophy of Escherichia coli XL1-Blue KanRDELTAdapA cells only with the plasmid pUCX:dapA encoding wild-type DHDPS)
Variants: C-terminal truncated DHDPS (H225*), exhibits a dramatic reduction in both solubility and stability. Equilibrating mixture of quaternary states. The substrate, pyruvate, and the feedback inhibitor, (S)-lysine, both have a positive effect on thermostability of C-terminal truncated DHDPS (H225*)
Cloning: the dapA and dapA-H225* genes introduced into the vector pUCX, to transform the auxotrophic Escherichia coli XL1-Blue KanRDELTAdapA cells, under the control of a lac promoter/repressor system. Mutations in dapA introduced into the pET-151/D-TOPO plasmid. C-terminal truncated DHDPS (H225*) expressed in Escherichia coli BL21 Star (DE3)
Names used: DHDPS; dihydrodipicolinate synthase

Devenish, S.R.; Huisman, F.H.; Parker, E.J.; Hadfield, A.T.; Gerrard, J.A. Cloning and characterisation of dihydrodipicolinate synthase from the pathogen Neisseria meningitidis (2009), Biochim. Biophys. Acta, 1794, 1168-1174.
Organisms: Escherichia coli, Neisseria meningitidis, Neisseria meningitidis MC58
Protein: dapA (Q9JZR4) [Neisseria meningitidis, Neisseria meningitidis MC58]
Substrates and products: L-aspartate 4-semialdehyde + pyruvate -> dihydrodipicolinate + 2 H2O [Escherichia coli]; L-aspartate 4-semialdehyde + pyruvate -> dihydrodipicolinate + 2 H2O (slightly higher affinity for L-aspartate 4-semialdehyde and somewhat lower affinity for pyruvate than the Escherichia coli enzyme, whereby the catalytic activity is similar) [Neisseria meningitidis, Neisseria meningitidis MC58]
Inhibitors (-): L-aspartate 4-semialdehyde (is subject to substrate inhibition by high concentrations) [Neisseria meningitidis]; L-lysine [Escherichia coli]; L-lysine (is significantly more sensitive to feedback inhibition than Escherichia coli DHDPS) [Neisseria meningitidis]; no substrate inhibition by (S)-aspartate 4-semialdehyde [Escherichia coli]
Ki: 0.058 mM for L-lysine (with (S)-aspartate 4-semialdehyde as substrate) [Neisseria meningitidis]; 0.32 mM for L-lysine (with (S)-aspartate 4-semialdehyde as substrate) [Escherichia coli]; 1.7 mM for L-lysine (with pyruvate as substrate) [Neisseria meningitidis]; 3.9 mM for L-lysine (with pyruvate as substrate) [Escherichia coli]
IC50: 0.053 mM for L-lysine [Neisseria meningitidis]
KM: 0.052 mM for L-aspartate 4-semialdehyde (at 30°C, in 100 mM HEPES buffer, pH 8.0) [Neisseria meningitidis]; 0.11 mM for L-aspartate 4-semialdehyde (at 30°C, in 100 mM HEPES buffer, pH 8.0) [Escherichia coli]; 0.26 mM for pyruvate (at 30°C, in 100 mM HEPES buffer, pH 8.0) [Escherichia coli]; 0.5 mM for pyruvate (at 30°C, in 100 mM HEPES buffer, pH 8.0) [Neisseria meningitidis]
kcat: 46.7 s-1 for pyruvate (at 30°C, in 100 mM HEPES buffer, pH 8.0) [Neisseria meningitidis]; 124 s-1 for pyruvate (at 30°C, in 100 mM HEPES buffer, pH 8.0) [Escherichia coli]
kcat/KM: 93.4 mM-1 s-1 for pyruvate (at 30°C, in 100 mM HEPES buffer, pH 8.0) [Neisseria meningitidis]; 898 mM-1 s-1 for L-aspartate 4-semialdehyde (at 30°C, in 100 mM HEPES buffer, pH 8.0) [Neisseria meningitidis]
Subunits: homotetramer (crystallography) [Neisseria meningitidis]
Molecular weight: 31510 Da (mass spectrometry) [Neisseria meningitidis]
Thermal stability: 46.5 °C (melting temperature in the absence of substrates) [Neisseria meningitidis]; 59.5 °C (melting temperature in the absence of substrates) [Escherichia coli]
Crystal structure: to 2.0 A resolution, space group of the crystal is P212121, with unit cell dimensions of a = 80.7, b = 115.7 and c = 132.1 A. The secondary and tertiary structures are remarkably similar to that of Escherichia coli DHDPS. The hydrogen bond lengths within the catalytic triad, and particularly that between Y133 and T44, differ significantly from those of the Escherichia coli enzyme [Neisseria meningitidis]
Cloning: as His-tagged constructs [Escherichia coli]; into the expression vector pET151-D to give the plasmid pFH02, to transform chemically super-competent Escherichia coli Top10 cells [Neisseria meningitidis]
Purification: by centrifugation and gel filtration [Escherichia coli]; by centrifugation and gel filtration, to homogeneity [Neisseria meningitidis]
Application: drug development (the allosteric binding site of DHDPS may be a good starting point for development of an inhibitor specific to Neisseria meningitidis) [Neisseria meningitidis]
Names used: DapA [Escherichia coli, Neisseria meningitidis]; DHDPS [Escherichia coli, Neisseria meningitidis]; dihydrodipicolinate synthase [Escherichia coli, Neisseria meningitidis]

Domigan, L.J.; Scally, S.W.; Fogg, M.J.; Hutton, C.A.; Perugini, M.A.; Dobson, R.C.; Muscroft-Taylor, A.C.; Gerrard, J.A.; Devenish, S.R. Characterisation of dihydrodipicolinate synthase (DHDPS) from Bacillus anthracis (2009), Biochim. Biophys. Acta, 1794, 1510-1516.
Organisms: Bacillus anthracis, Escherichia coli
Protein: Q81WN7 [Bacillus anthracis]
Substrates and products: L-aspartate 4-semialdehyde + pyruvate -> dihydrodipicolinate + 2 H2O (active sites are similiar to Bacillus anthracis DHDPS) [Escherichia coli]; L-aspartate 4-semialdehyde + pyruvate -> dihydrodipicolinate + 2 H2O (active sites are similiar to Escherichia coli DHDPS) [Bacillus anthracis]
Activators (+): L-methionine (at 10 mM 112% activity, at 100 mM 111% activity) [Escherichia coli]; meso-diaminopimelate (at 1 mM 108% activity, at 10 mM 122% activity) [Escherichia coli]; meso-diaminopimelate has no effect [Bacillus anthracis]
Inhibitors (-): L-aspartate 4-semialdehyde (DHDPS is subject to substrate inhibition by L-aspartate 4-semialdehyde) [Bacillus anthracis]; L-lysine (at 1 mM 23% residual activity, at 100 mM 13% residual activity) [Escherichia coli]; L-methionine (at 10 or 100 mM 80% residual activity) [Bacillus anthracis]; L-threonine (at 100 mM 40% residual activity) [Bacillus anthracis]; L-threonine (at 100 mM 23% residual activity, at 100 mM 33% residual activity) [Escherichia coli]; is not inhibited by 1-100 mM L-lysine or L-isoleucine [Bacillus anthracis]; 1-100 mM L-isoleucine has no effect [Escherichia coli]
Ki: 5.4 mM for L-aspartate 4-semialdehyde [Bacillus anthracis]
KM: 0.18 mM for L-aspartate 4-semialdehyde [Bacillus anthracis]; 0.43 mM for pyruvate [Bacillus anthracis]
kcat: 76 s-1 for pyruvate [Bacillus anthracis]
Molecular weight: 32290 Da (mass spectrometry) [Bacillus anthracis]
Thermal stability: 59.8 °C (is thermally stabilised by the first substrate, pyruvate, to a greater extent than its Escherichia coli counterpart) [Bacillus anthracis]; 61.3 °C (is thermally stabilised by the first substrate, pyruvate) [Escherichia coli]
Cloning: plasmid pB3935 containing a His-tagged copy of the dapA2 gene and a gene conferring kanamycin resistance, transformed into Escherichia coli BL21(DE3) for protein overexpression [Bacillus anthracis]
Purification: to homogeneity [Bacillus anthracis]
Application: drug development (DHDPS is a potential antibiotic target) [Bacillus anthracis]
Names used: DapA2 [Bacillus anthracis]; DHDPS [Escherichia coli, Bacillus anthracis]; dihydrodipicolinate synthase [Escherichia coli, Bacillus anthracis]

Dobson, R.C.; Perugini, M.A.; Jameson, G.B.; Gerrard, J.A. Specificity versus catalytic potency: The role of threonine 44 in Escherichia coli dihydrodipicolinate synthase mediated catalysis (2009), Biochimie, 91, 1036-1044.
Organisms: Escherichia coli
Protein: dapA (P0A6L2)
Substrates and products: L-aspartate 4-semialdehyde + pyruvate -> dihydrodipicolinate + 2 H2O
Inhibitors (-): L-lysine (no difference in its sensitivity or behaviour with respect to L-lysine when compared to the wild-type)
KM: 0.13 mM for L-aspartate 4-semialdehyde (mutant T44S); 0.92 mM for pyruvate (mutant T44S)
kcat: 10.4 s-1 for pyruvate (mutant T44S)
kcat/KM: 1.1 mM-1 s-1 for pyruvate (mutant T44S); 81 mM-1 s-1 for L-aspartate 4-semialdehyde (mutant T44S)
Specific activity: 0.72 µmol/min/mg (crude extract of mutant T44S); 14.52 µmol/min/mg (20.7fold purified mutant T44S)
Variants: T44S (the active site is intact, returns much but not all activity likely due to the flexibility of Ser44. Increased flexibility in the active site, which appears to facilitate the binding/reaction of substrate analogues)
Crystal structure: mutant T44S, crystals are isomorphous to those of the wild-type enzyme, no significant modification in its tertiary or quaternary structure from that of the wild-type enzyme
Cloning: mutant T44S expressed in dapA-deficient Escherichia coli AT997r-
Purification: mutant T44S, no pyruvate added to the crude extract prior to sonication, purified by heat shock and ion-exchange chromatography, 20.7fold with a yield of 123%
Names used: DHDPS; dihydrodipicolinate synthase

Muscroft-Taylor, A.C.; Soares da Costa, T.P.; Gerrard, J.A. New insights into the mechanism of dihydrodipicolinate synthase using isothermal titration calorimetry (2010), Biochimie, 92, 254-262.
Organisms: Escherichia coli, Thermotoga maritima
Protein: dapA (P0A6L2) [Escherichia coli]
Substrates and products: L-aspartate 4-semialdehyde + pyruvate -> dihydrodipicolinate + 2 H2O (pyruvate is a weak binder (0.023 mM) and L-aspartate 4-semialdehyde does not interact with the enzyme in the absence of a Schiff-base with pyruvate. Lys161 plays a crucial role in providing the thermodynamic force for the association of pyruvate with the DHDPS active site) [Escherichia coli]
Inhibitors (-): L-aspartate 4-semialdehyde (competitive inhibition at high substrate concentrations) [Escherichia coli]; L-lysine (binding interaction of L-lysine is characterised as a cooperative event in which an entropic pre-organisation step precedes a secondary enthalpic association. This allosteric association is of a mixed competitive nature in which heterotropic ligand cooperativity is observed to subtly influence the binding events) [Escherichia coli]; is insensitive to L-lysine inhibition, produces no binding isotherm upon L-lysine addition in either the absence or presence of pyruvate [Thermotoga maritima]; NaBH4 (NaBH4 reduction of the pyruvyl-Schiff-base intermediate results in enzyme inactivation) [Escherichia coli]
Variants: K161A (substantially diminished binding affinity of pyruvate, the surrounding active site scaffold is unable to compensate the entropic penalty associated with ligand localisation in the absence of Schiff-base formation) [Escherichia coli]
Cloning: wild-type and mutant cloned into plasmid pET-151/D-TOPO and expressed in Escherichia coli BL21 Star (DE3) competent cells [Escherichia coli]
Names used: DHDPS [Thermotoga maritima, Escherichia coli]; dihydrodipicolinate synthase [Thermotoga maritima, Escherichia coli]

Soares da Costa, T.P.; Muscroft-Taylor, A.C.; Dobson, R.C.; Devenish, S.R.; Jameson, G.B.; Gerrard, J.A. How essential is the essential active-site lysine in dihydrodipicolinate synthase? (2010), Biochimie, 92, 837-845.
Organisms: Escherichia coli
Protein: dapA (P0A6L2)
Substrates and products: L-aspartate 4-semialdehyde + pyruvate -> dihydrodipicolinate + 2 H2O (condensation reaction between both substrates via the formation of a Schiff base intermediate between pyruvate and the absolutely conserved active-site lysine. Although lysine 161 is important in the wild-type DHDPS-catalysed reaction, it is not absolutely essential for catalysis)
Inhibitors (-): lysine (inhibition of wild-type DHDPS by lysine with respect to pyruvate is partial and uncompetitive, and partial non-competitive with respect to L-aspartate 4-semialdehyde. Ethanolamine, n-butylamine, 1-amino-2-propanol, 3-amino-1-propanol, iso-butylamine and Tris-HCl cannot rescue activity); Sodium borohydride (wild-type DHDPS is inactivated when incubated with pyruvate, whereas incubation with L-aspartate 4-semialdehyde has no effect)
Ki: 0.12 mM for lysine (wild-type, with pyruvate as substrate); 0.14 mM for lysine (mutant K161A, with pyruvate as substrate); 0.14 mM for lysine (mutant K161R, with L-aspartate 4-semialdehyde as substrate); 0.14 mM for lysine (mutant K161R, with pyruvate as substrate); 0.18 mM for lysine (wild-type, with L-aspartate 4-semialdehyde as substrate); 0.23 mM for lysine (mutant K161A, with L-aspartate 4-semialdehyde as substrate)
KM: 0.12 mM for L-aspartate 4-semialdehyde (mutant K161R, in 100 mM HEPES buffer, pH 8.0, 0.2 mM NADPH, 50 microg/ml DHDPR); 0.12 mM for L-aspartate 4-semialdehyde (wild-type, in 100 mM HEPES buffer, pH 8.0, 0.2 mM NADPH, 50 microg/ml DHDPR); 0.15 mM for pyruvate (wild-type, in 100 mM HEPES buffer, pH 8.0, 0.2 mM NADPH, 50 microg/ml DHDPR); 0.23 mM for L-aspartate 4-semialdehyde (mutant K161A, in 100 mM HEPES buffer, pH 8.0, 0.2 mM NADPH, 50 microg/ml DHDPR); 0.45 mM for pyruvate (mutant K161A, in 100 mM HEPES buffer, pH 8.0, 0.2 mM NADPH, 50 microg/ml DHDPR); 0.57 mM for pyruvate (mutant K161R, in 100 mM HEPES buffer, pH 8.0, 0.2 mM NADPH, 50 microg/ml DHDPR)
kcat: 0.06 s-1 for pyruvate (mutant K161A, at 30°C, in 100 mM HEPES buffer, pH 8.0, 0.2 mM NADPH, 50 microg/ml DHDPR); 0.16 s-1 for pyruvate (mutant K161R, in 100 mM HEPES buffer, pH 8.0, 0.2 mM NADPH, 50 microg/ml DHDPR); 45 s-1 for pyruvate (wild-type, in 100 mM HEPES buffer, pH 8.0, 0.2 mM NADPH, 50 microg/ml DHDPR)
kcat/KM: 0.13 mM-1 s-1 for pyruvate (mutant K161A, in 100 mM HEPES buffer, pH 8.0, 0.2 mM NADPH, 50 microg/ml DHDPR); 0.26 mM-1 s-1 for L-aspartate 4-semialdehyde (mutant K161A, in 100 mM HEPES buffer, pH 8.0, 0.2 mM NADPH, 50 microg/ml DHDPR); 0.28 mM-1 s-1 for pyruvate (mutant K161R, in 100 mM HEPES buffer, pH 8.0, 0.2 mM NADPH, 50 microg/ml DHDPR); 1.3 mM-1 s-1 for L-aspartate 4-semialdehyde (mutant K161R, in 100 mM HEPES buffer, pH 8.0, 0.2 mM NADPH, 50 microg/ml DHDPR); 300 mM-1 s-1 for pyruvate (wild-type, in 100 mM HEPES buffer, pH 8.0, 0.2 mM NADPH, 50 microg/ml DHDPR); 380 mM-1 s-1 for L-aspartate 4-semialdehyde (wild-type, in 100 mM HEPES buffer, pH 8.0, 0.2 mM NADPH, 50 microg/ml DHDPR)
Variants: K161A (catalytically active, significant decrease in activity. Is not inactivated when incubated with pyruvate and the reducing agent sodium borohydride. Negligible heat production associated with pyruvate binding to the mutant enzyme, consistent with the lack of Schiff base formation); K161R (catalytically active, significant decrease in activity. Is not inactivated when incubated with pyruvate and the reducing agent sodium borohydride. Negligible heat production associated with pyruvate binding to the mutant enzyme, consistent with the lack of Schiff base formation)
Crystal structure: by the hanging drop-vapour diffusion method, mutants K161A and K161R solved at resolutions of 2.0 and 2.1 A, respectively. They show no changes in their secondary or tertiary structures when compared to the wild-type structure. Crystal structure of mutant K161A with pyruvate bound at the active site solved at a resolution of 2.3 A, reveals a defined binding pocket for pyruvate that is thus not dependent upon lysine 161
Cloning: DHDPS overexpressed in Escherichia coli AT997recA-, transformed with site-directed mutants based on the pBluescript plasmid pJG001
Purification: wild-type and mutants, by gel filtration
Names used: DHDPS; dihydrodipicolinate synthase

Kang, B.S.; Kim, Y.G.; Ahn, J.W.; Kim, K.J. Crystal structure of dihydrodipicolinate synthase from Hahella chejuensis at 1.5 A resolution (2010), Int. J. Biol. Macromol., 46, 512-516.
Organisms: Hahella chejuensis
Protein: dapA3 (Q2S9K4)
Subunits: tetramer (crystallography)
Crystal structure: at 239K using the hanging drop-vapor diffusion method, at 1.5 A resolution. The four subunits of the asymmetric unit assemble to form a tetramer with an approximate 222 symmetry. At the active site, three residues Tyr132, Thr43 and Tyr106 are observed to constitute a catalytic triad. Has a unique extensive dimerdimer interface that is mediated by strong hydrophobic interactions supplemented by two sets of three hydrogen bonds between four polar residues. Belongs to space group P2(1)2(1)2(1) with cell parameters a = 67.03 A, b = 120.52 A, c = 161.1 A
Cloning: ligated into the expression vector pET30a and transformed into the Escherichia coli strain B834 for overexpression
Purification: by centrifugation and gel filtration
Application: industry (considering the industrial application of this protein, such as its use for lysine biosynthesis, stable conformation via tight tetramerization interfaces may make this valuable protein to be more useful)
Names used: DHDPS; dihydrodipicolinate synthase

Voss, J.E.; Scally, S.W.; Taylor, N.L.; Atkinson, S.C.; Griffin, M.D.; Hutton, C.A.; Parker, M.W.; Alderton, M.R.; Gerrard, J.A.; Dobson, R.C.; Dogovski, C.; Perugini, M.A. Substrate-mediated stabilization of a tetrameric drug target reveals Achilles heel in anthrax (2010), J. Biol. Chem., 285, 5188-5195.
Organisms: Bacillus anthracis, Bacillus anthracis Sterne
Protein: Q81WN7 (Sterne strain) [Bacillus anthracis, Bacillus anthracis Sterne]
Substrates and products: L-aspartate 4-semialdehyde + pyruvate -> dihydrodipicolinate + 2 H2O [Bacillus anthracis, Bacillus anthracis Sterne]
KM: 0.05 mM for L-aspartate 4-semialdehyde (mutant L170E/G191E, at 30°C) [Bacillus anthracis]; 0.25 mM for L-aspartate 4-semialdehyde (wild-type, at 30°C) [Bacillus anthracis]; 1.2 mM for pyruvate (wild-type, at 30°C) [Bacillus anthracis]; 3.7 mM for pyruvate (mutant L170E/G191E, at 30°C) [Bacillus anthracis]
kcat: 1.7 s-1 for pyruvate (mutant L170E/G191E, at 30°C) [Bacillus anthracis]; 92 s-1 for pyruvate (wild-type, at 30°C) [Bacillus anthracis]
kcat/KM: 0.46 mM-1 s-1 for pyruvate (mutant L170E/G191E, at 30°C) [Bacillus anthracis]; 34 mM-1 s-1 for L-aspartate 4-semialdehyde (mutant L170E/G191E, at 30°C) [Bacillus anthracis]; 76.67 mM-1 s-1 for pyruvate (wild-type, at 30°C) [Bacillus anthracis]; 368 mM-1 s-1 for L-aspartate 4-semialdehyde (wild-type, at 30°C) [Bacillus anthracis]
Variants: L170E/G191E (dimeric mutant of the enzyme, retains only 1.8% of the total catalytic activity of the wild-type tetrameric enzyme) [Bacillus anthracis]
Subunits: dimer (2 * 31000, calculated from sequence) [Bacillus anthracis]; the tetramer-dimer dissociation constant of the enzyme is 3fold tighter in the presence of pyruvate compared with the apo form [Bacillus anthracis]; tetramer (4 * 31000, calculated from sequence) [Bacillus anthracis]
Molecular weight: 31000 Da (2 * 31000, calculated from sequence) [Bacillus anthracis]; 31000 Da (4 * 31000, calculated from sequence) [Bacillus anthracis]; 124000 Da (wild-type, sequence analysis) [Bacillus anthracis]
Thermal stability: 50-60 °C (thermostability is significantly enhanced in the presence of the substrate pyruvate) [Bacillus anthracis]
Stability: the secondary and quaternary structure is significantly stabilized in the presence of pyruvate [Bacillus anthracis]
Crystal structure: in complex with pyruvate, by sitting- and hanging-drop vapor diffusion method, to 2.15 A resolution, shares the same space group, unit cell parameters, and a similar resolution to the structure of substrate unbound DHDPS. Twelve more hydrogen bond interactions at both interfaces in the crystal structure of pyruvate-bound DHDPS relative to the apo structure [Bacillus anthracis]
Cloning: dapA gene encoding DHDPS amplified and cloned into the pET11a expression vector, expressed in Escherichia coli BL21-DE3 [Bacillus anthracis]
Purification: by sonication, anion-exchange and hydrophobic interaction liquid chromatography [Bacillus anthracis]
Names used: DHDPS [Bacillus anthracis]; dihydrodipicolinate synthase [Bacillus anthracis]

Orsburn, B.C.; Melville, S.B.; Popham, D.L. EtfA catalyses the formation of dipicolinic acid in Clostridium perfringens (2010), Mol. Microbiol., 75, 178-186.
Organisms: Clostridium botulinum
Substrates and products: L-aspartate 4-semialdehyde + pyruvate -> dihydrodipicolinate + 2 H2O
Cofactors: FAD (produces a 5fold increase in dipicolinic acid production); FMN (results in a 3fold increase in dipicolinic acid production); neither NAD+ nor NADP+ are involved in the production of dipicolinic acid
Function: metabolism (sequential production of dihydrodipicolinate and dipicolinic acid appears to be catalysed by DHDPA synthase followed by an electron transfer flavoprotein, EtfA from Clostridium perfringens. Spontaneous dipicolinic acid formation in the presence of high concentrations of DapA)
Cloning: from pETSA1, overexpressed
Names used: DapA; DHDPA synthase; dihydro-dipicolinic acid synthase

Kong, F.; Jiang, S.; Meng, X.; Song, C.; Shi, J.; Jin, D.; Jiang, S.; Wang, B. Cloning and characterization of the DHDPS gene encoding the lysine biosynthetic enzyme dihydrodipocolinate synthase from Zizania latifolia (Griseb) (2009), Plant Mol. Biol. Rep., 27, 199-208.
Organisms: Zizania latifolia
Protein: DHDPS (Q1PDD5)
Substrates and products: L-aspartate 4-semialdehyde + pyruvate -> dihydrodipicolinate + H2O
Function: physiological function (DHDPS can recover the DHDPS-deleted mutant of Escherichia coli)
Expression: up-regulated (high level expression is present in fast-growing tissue and reproductive tissue. The 5'-regulatory sequence of DHDPS contains a GT-1 box and a (CA)n element, which may play a role in regulating the expression of DHDPS)
Localisation: cytoplasm
Source tissue: leaf (rarely present); meristem (high level); panicle axe; seed (high level); stem (rarely present)
Molecular weight: 36000 Da (sequence analysis)
pI: 6.24 (sequence analysis)
Cloning: into pBI121 vector in order to obtain fusion construct of the DHDPS sequence with the reporter gene GUS transiently expressed in the onion epidermal cells by particle gun-mediated bombardment. DHDPS cDNA coding sequence subcloned into the pUC18 plasmid and expressed in Escherichia coli strain AT997, an auxotroph lacking DHDPS activity
Names used: DHDPS; dihydrodipocolinate synthase

Devenish, S.R.; Blunt, J.W.; Gerrard, J.A. NMR studies uncover alternate substrates for dihydrodipicolinate synthase and suggest that dihydrodipicolinate reductase is also a dehydratase (2010), J. Med. Chem., 53, 4808-4812.
Organisms: Escherichia coli
Natural substrates and products: L-aspartate 4-semialdehyde + pyruvate -> (S)-2,3-dihydropyridine-2,6-dicarboxylate + 2 H2O
Inhibitors (-): 2-oxobutyrate (competitive inhibitor of DHDPS); 2-oxoglutarate (competitive inhibitor of DHDPS); 3-Fluoropyruvate (competitive inhibitor of DHDPS, and a competitive substrates); 3-hydroxypyruvate (competitive inhibitor of DHDPS and a competitive substrate); Bromopyruvate (is an irreversible inhibitor of DHDPS); the substrate specificity of the enzyme, two pyruvate analogues, previously classified as weak competitive inhibitors, are turned over productively by DHDPS, NMR spectroscopy, overview
pH optimum: 8 (assay at)
Temperature optimum: 23 °C (assay at)
Names used: DHDPS

Wubben, J.M.; Dogovski, C.; Dobson, R.C.; Codd, R.; Gerrard, J.A.; Parker, M.W.; Perugini, M.A. Cloning, expression, purification and crystallization of dihydrodipicolinate synthase from the psychrophile Shewanella benthica (2010), Acta Crystallogr. Sect. F, 66, 1511-1516.
Organisms: Shewanella benthica, Shewanella benthica ATCC 3392
Protein: gene dapA [Shewanella benthica, Shewanella benthica ATCC 3392]
Specific activity: 104 µmol/min/mg (purified recombinant His-tagged enzyme, pH not specified in the publication, temperature not specified in the publication) [Shewanella benthica]
Function: metabolism (DHDPS is an oligomeric enzyme that catalyzes the first committed step of the lysine biosynthesis pathway in plants and bacteria, which yields essential building blocks for cell-wall and protein synthesis) [Shewanella benthica]
Crystal structure: purified recombinant His-tagged enzyme, hanging-drop vapour-diffusion method, 7.6 mg/ml protein in 150 nl solution is mixed with 150 nl of reservoir solution containing 200 mM ammonium sulfate, 100 mM Bis-Tris pH 5.0-6.0, 23-26% w/v PEG 3350, 0.02% w/v sodium azide, X-ray diffraction structure determination and analysis at 2.5 A resolution [Shewanella benthica]
Cloning: gene dapA, expression of His-tagged DHDPS in Escherichia coli strain BL21(DE3) [Shewanella benthica]
Purification: recombinant His-tagged DHDPS 9.7fold from Escherichia coli strain BL21(DE3) by nickel affinity chromatography [Shewanella benthica]
Names used: DHDPS [Shewanella benthica]

Muscroft-Taylor, A.C.; Catchpole, R.J.; Dobson, R.C.; Pearce, F.G.; Perugini, M.A.; Gerrard, J.A. Disruption of quaternary structure in Escherichia coli dihydrodipicolinate synthase (DHDPS) generates a functional monomer that is no longer inhibited by lysine (2010), Arch. Biochem. Biophys., 503, 202-206.
Organisms: Escherichia coli
Protein: gene dapA
Natural substrates and products: L-aspartate 4-semialdehyde + pyruvate -> (S)-2,3-dihydropyridine-2,6-dicarboxylate + 2 H2O
Substrates and products: the quaternary structure plays a significant role in substrate specificity, overview
Inhibitors (-): L-lysine (inhibition of the tetrameric wild-type enzyme, but not of the disrupted minimeric mutant enzyme. Allosteric binding by two molecules of (S)-lysine at the DHDPS tight-dimer interface cleft has been observed to operate via a cooperative mechanism and to result in incomplete partial mixed inhibition, inhibition kinetics, overview)
KM: kinetic study: the wild-type enzyme shows a ping pong mechanism, while the monomeric mutant L197D/Y107W shows ternary-complex mechanism
kcat: 9.8 s-1 for pyruvate (pH 8.0, 30°C, recombinant wild-type enzyme); 9.8 s-1 for L-aspartate 4-semialdehyde (pH 8.0, 30°C, recombinant wild-type enzyme)
Function: monomeric species exhibit an enhanced propensity for aggregation and inactivation, indicating that whilst the oligomerization is not an intrinsic criterion for catalysis, higher oligomeric forms may benefit from both increased catalytic efficiency and diminished aggregation propensity; physiological function (DHDPS catalyses a branch point reaction the condensation of pyruvate and (S)-aspartate beta-semialdehyde to form an unstable product, (4S)-4-hydroxy-2,3,4,5-tetrahydro-(2S)-dipicolinic acid, which is ultimately advanced to the final metabolites (S)-lysine and meso-diaminopimelate)
Variants: L197D/Y107W (site-directed mutagenesis, the mutant forms a monomer that is catalytically active, but with reduced catalytic efficiency, displaying 8% of the specific activity of the wild-type enzyme. The Michaelis constants for the substrates pyruvate and for (S)-aspartate semialdehyde increase by an order of magnitude. L197D/Y107W is expressed as a folded monomer); disruption of quaternary structure of DHDPS generates a functional monomer that is no longer inhibited by lysine, overview
Subunits: disruption of quaternary structure of DHDPS generates a functional monomer that is no longer inhibited by lysine, overview; tetramer
pH optimum: 8 (assay at)
Temperature optimum: 30 °C (assay at)
Thermal stability: 20-95 °C (purified recombinnat wild-type enzyme)
Cloning: gene dapA, overexpression of His-tagged wild-type and mutant enzymes in Escherichia coli strain BL21 Star (DE3)
Purification: recombinant His-tagged wild-type and mutant enzymes from Escherichia coli strain BL21 Star (DE3) by nickel affinity chromatography and gel filtration
Names used: DHDPS